KAT14 (Homo sapiens): relations recorded in Comparative Toxicogenomics Database
This database curates links between chemicals and genes. Its gene-to-gene pairs are inferred by rule, often only because both genes are linked to the same chemical, so the cited papers may not show a direct effect.

KAT14 has its expression controlled by INS [PMID 28628672]; NOG [PMID 27188386]; PPARA [PMID 19710929].
KAT14 is affected by (-)-epigallocatechin 3-gallate [PMID 22079256]; 17beta-estradiol [PMID 16474171]; 3-isobutyl-1-methyl-7H-xanthine [PMID 28628672]; CGP 52608 [PMID 28238834]; FR900359 [PMID 37730182]; Lactic Acid [PMID 30851411]; N(alpha)-methyl-L-tryptophan [PMID 31054353]; aristolochic acid A [PMID 33212167]; arsenite(3-) [PMID 23974009]; benzo[a]pyrene [PMID 32234424]; bisphenol A [PMID 16474171, 25912373, 28628672, 30816183, 32528016, 34947998]; cisplatin [PMID 27392435]; copper(II) sulfate [PMID 19549813]; crocidolite asbestos [PMID 18687144]; cyclosporin A [PMID 20106945, 25562108]; dexamethasone [PMID 28628672]; dorsomorphin [PMID 27188386]; doxorubicin [PMID 29803840]; formaldehyde [PMID 20655997]; genistein [PMID 16474171]; hydrogen peroxide [PMID 18951874, 20044591]; indometacin [PMID 28628672]; iron dichloride [PMID 35984750]; methylmercury chloride [PMID 28001369]; nickel sulfate [PMID 22714537].
KAT14 is affected by ochratoxin A [PMID 22124623]; p-chloromercuribenzoic acid [PMID 27188386]; paracetamol [PMID 21420995, 33387578]; phenobarbital [PMID 19159669]; pirinixic acid [PMID 19710929]; polychlorobiphenyl [PMID 16474171]; potassium chromate [PMID 22079256]; sodium arsenite [PMID 22714537, 32844245]; succimer [PMID 26378955]; temozolomide [PMID 31758290]; valproic acid [PMID 27188386].
KAT14 is in a complex with RORA.